Pathway figure: Microbial Technologies Employed for Biodegradation of Neonicotinoids in the Agroecosystem
Paper: Microbial Technologies Employed for Biodegradation of Neonicotinoids in the Agroecosystem. Sajjad Ahmad, et al. Front Microbiol. 2021;12:759439. PMC8675359, F5

Caption: Microbial metabolic pathway of thiacloprid and their intermediate products.
